Nat8f2 (MGI:MGI:2136446)
Organism: Mus musculus
Type: Gene Ontology causal activity model

Annotated activities:
- Nat8f2 acts causally upstream of or within negative regulation of cell adhesion [PMID 11397015]
Other statements:
- Nat8f2 (located in Golgi apparatus) [PMID 11397015]
- Nat8f2 (located in endoplasmic reticulum) [PMID 11397015]
- Nat8f2 (located in not extracellular region) [PMID 11397015]